Compound: Vamidothion
KEGG compound C18666

[Properties]
- Formula: C8H18NO4PS2
- Exact mass: 287.0415
- Mol weight: 287.34

[Classification]
- Pesticides > Pesticides > Insecticides > Organophosphorus insecticides

[Cross-references]
- CAS: 2275-23-2
- PubChem: 124489340
- ChEBI: 38990
